Category: Normal colon fibroblasts
Organism: Homo sapiens
Source: Exocarta, tissue

Members (6):
- CD63, CD9, CDC42, FLOT1, PDCD6IP, TSG101